Curated chemical-gene interactions, Comparative Toxicogenomics Database
Organism: Homo sapiens

The compound results in increased activity of protein:
- TRPA1 (PMID 27545873)

Interactions in context:
- the compound inhibits the reaction [4-dimethylaminocinnamaldehyde binds to ALDH2 protein] (PMID 10609638)
- ALPP protein results in increased chemical synthesis of the compound (PMID 1495895)
- the compound binds to and results in decreased activity of ESR2 protein (PMID 27633901)
- the compound binds to and results in decreased activity of PPARG protein (PMID 27633901)

Compound: acetophenone (MeSH C038699)
